Pathway figure: Severe COVID-19 in Alzheimer’s disease: APOE4’s fault again?
Paper: Severe COVID-19 in Alzheimer’s disease: APOE4’s fault again?. Nian Xiong, et al. Alzheimers Res Ther. 2021;13:111. PMC8197596, F1
Automatic matches of the figure's words to Homo sapiens gene names (unchecked): RELA, MMP14, CTNNB1, LZTFL1, APOE, MMP1, SIRT1, NOTCH1, ACE2

Caption: Possible mechanisms of APOE4-mediated AD and COVID-19 comorbidity. Left panel: A ten-member network shared by both AD (all members) and COVID-19 (*), generated by using MetaCore. In the case of APOE4, reduced/altered APOE has three potential actions in this network alone: (1) disinhibition of ACE2, (2) transcriptional reduction of the protective LZTFL1, and (3) more indirect disinhibition of NRP1 via LZTF1, in exacerbation of COVID-19. Asterisks are for genetic association with severe COVID-19: APOE: rs429358 (APOE2/3 vs 4) p = 0.0026, OR = 1.31; ACE2: chr23:15564667 p = 0.0056, OR = 1.12; CTNNB1: chr3:41204313 p = 0.016, OR = 0.74; LZTFL1: chr3:45834967 p = 1.15 × 10−10, OR = 0.56; NOTCH1: chr9:136510909 p = 0.0092, OR = 0.87; MMP1: rs11621460 p = 0.010, OR = 0.84; NRP1: chr10:33292184 p = 0.00072, OR = 1.47; RelA: rs1049728 p = 0.0063, OR = 0.64 (II); SIRT1: rs12783242 p = 0.0019, OR = 0.78; where chromosome positions are based on HG38 in the absence of rs numbers; OR, odds ratio; II, adjusted with gender and age; all association signals are provided by the GWAS meta-analysis by Ellinghaus et al. Not shown here is the additional APOE-LRP1-PARP1-TMPRSS2 pathway (see text): LRP1: rs4759044 p = 0.023, OR = 0.89; PARP1: chr1:226405149 p = 0.0065, OR = 0.51 (II). Right panel: APOE4-based vulnerability for patients with COVID-19 and AD at double risk: attenuated protective behavior for exposure risk and APOE4-associated infection risk
